Automatic matches of the figure's words to Homo sapiens gene names (unchecked): TRAF6, TIRAP, TLR4, TLR3, TLR8, TLR7, MYD88
Automatic matches of the figure's words to Mus musculus gene names (unchecked): Traf6, Tirap, Tlr4, Tlr3, Tlr8, Tlr7, Myd88

Caption: Abbreviations: IL; interleukin, MyD88; myeloid differentiation factor 88, NFkB; nuclear factor-kappa B, TIRAP; toll/interleukin-1 receptor domain-containing adaptor protein, TLR; toll-like receptor, TRAF6; TNF Receptor Associated Factor 6, TRIF; TIR-domain-containing adapter-inducing interferon-β, ssRNA; single-strand ribonucleic acid, dsRNA; double-strand ribonucleic acid.
Paper: Association of genetic variations in ACE2, TIRAP and factor X with outcomes in COVID-19. Marissa J. M. Traets, et al. PLoS One. 2022;17(1):e0260897. PMC8740962, F1
Pathway figure: Proposed simplified schematic representation of SARS-CoV-2 induced intracellular pro-inflammatory signalling pathway
